MNXR185295: reaction in the MetaNetX namespace

Reaction: 4-hydroxyphenylheptadecanoyl-PKS15 + 8 CO2 + 16 NADP(+) + 8 CoA + 8 H2O = 8 malonyl-CoA + O-[S-(4-hydroxybenzyl)pantetheine-4'-phosphoryl]serine residue + 25 H(+) + 16 NADPH
Mass and charge balanced.

The same reaction in each source database:
- ModelSEED rxn43661: 16 NADPH + 24 H+ + 8 Malonyl-CoA + 4-Hydroxybenzoyl-pks15 = 8 H2O + 16 NADP + 8 CoA + 8 CO2 + 4-hydroxyphenylheptadecanoyl-PKS15
